Benzoic Acid
Homo sapiens, Comparative Toxicogenomics Database, MeSH D019817

Benzoic Acid results in increased expression of mRNA:
- AKR1B1, AKR1B10, AKR1C1, AKR1C3, FECH, FTL, G6PD, GCLC, GCLM, GSR, HMOX1, MAFG, ME1, NQO1, PGD, PTGR1, SRXN1, TXNRD1 (PMID 20566472)
- MT1A, MT2A, TXN (PMID 20491607)
- CXCL8, IL1A (PMID 12781210)
- NOS3 (PMID 15740983)

Benzoic Acid analog results in decreased activity of protein:
- ACP1, PTPN1, PTPN2 (PMID 24287560)

Benzoic Acid analog results in decreased expression of protein:
- CCND1, MYC (PMID 26088127)

Benzoic Acid results in decreased activity of protein:
- CAT (PMID 24745150)

Benzoic Acid results in increased activity of protein mutant form:
- GSTA1 (PMID 10329179)

Benzoic Acid results in increased secretion of protein:
- IL1A (PMID 12781210)

Benzoic Acid results in increased activity of protein:
- MPO (PMID 24060682)

Benzoic Acid analog binds to protein:
- SLC15A1 (PMID 21147219)

Interactions in context:
- Benzoic Acid analog inhibits the reaction [ACP1 protein results in increased hydrolysis of nitrophenylphosphate] (PMID 24287560)
- BCHE protein mutant form results in increased chemical synthesis of Benzoic Acid (PMID 30080993)
- [BCHE protein mutant form results in increased metabolism of Cocaine] which results in increased chemical synthesis of Benzoic Acid (PMID 30080993)
- Benzoic Acid analog inhibits the reaction [STAT3 protein binds to BCL2 promoter] (PMID 26088127)
- Benzoic Acid analog inhibits the reaction [STAT3 protein binds to BIRC5 promoter] (PMID 26088127)
- Quercetin inhibits the reaction [Benzoic Acid results in decreased activity of CAT protein] (PMID 24745150)
- Benzoic Acid inhibits the reaction [lipopolysaccharide, E coli O55-B5 results in increased secretion of CCL2 protein] (PMID 36416909)
- Benzoic Acid inhibits the reaction [lipopolysaccharide, E coli O55-B5 results in increased secretion of CCL3 protein] (PMID 36416909)
- Benzoic Acid analog results in decreased activity of [CCND1 protein binds to CDK4 protein] (PMID 10403840)
- Benzoic Acid inhibits the reaction [lipopolysaccharide, E coli O55-B5 results in increased secretion of CXCL8 protein] (PMID 36416909)
- CYP2A6 protein results in increased chemical synthesis of Benzoic Acid (PMID 10616189)
- [Amiodarone co-treated with Benzoic Acid co-treated with cyproconazole co-treated with flusilazole co-treated with enilconazole co-treated with prochloraz co-treated with propiconazole co-treated with tebuconazole] results in increased expression of CYP3A4 protein (PMID 34273450)
- Benzoic Acid analog inhibits the reaction [Adenosine Diphosphate results in increased phosphorylation of EPHA4 protein] (PMID 22273509)
- Benzoic Acid analog inhibits the reaction [thrombin receptor-activating peptide SFLLRNPNDKY results in increased phosphorylation of EPHA4 protein] (PMID 22273509)
- Benzoic Acid inhibits the reaction [lipopolysaccharide, E coli O55-B5 results in increased secretion of IL12B protein] (PMID 36416909)
- Benzoic Acid analog inhibits the reaction [IL6 protein results in increased phosphorylation of STAT3 protein] (PMID 26088127)
- [MYC protein results in increased expression of SLC16A1 protein] which results in increased import of Benzoic Acid (PMID 19239227)
- Benzoic Acid analog inhibits the reaction [STAT3 protein binds to NOS2 promoter] (PMID 26088127)
- Benzoic Acid analog inhibits the reaction [thrombin receptor-activating peptide SFLLRNPNDKY results in increased secretion of PF4 protein] (PMID 22273509)
- Benzoic Acid analog inhibits the reaction [PTPN1 protein results in increased hydrolysis of nitrophenylphosphate] (PMID 24287560)
- Benzoic Acid analog inhibits the reaction [PTPN2 protein results in increased hydrolysis of nitrophenylphosphate] (PMID 24287560)
- Benzoic Acid inhibits the reaction [SLC16A1 protein results in increased uptake of Lactic Acid] (PMID 15804185)
- morin inhibits the reaction [SLC16A1 protein results in increased uptake of Benzoic Acid] (PMID 17976262)
- naringenin inhibits the reaction [SLC16A1 protein results in increased uptake of Benzoic Acid] (PMID 17976262)
- Quercetin inhibits the reaction [SLC16A1 protein results in increased uptake of Benzoic Acid] (PMID 17976262)
- Silybin inhibits the reaction [SLC16A1 protein results in increased uptake of Benzoic Acid] (PMID 17976262)
- SLC16A1 protein results in increased uptake of Benzoic Acid (PMID 17976262)
- Benzoic Acid promotes the reaction [SLC22A7 protein results in increased export of Orotic Acid] (PMID 22981274)
- [Orotic Acid co-treated with Benzoic Acid] promotes the reaction [SLC22A7 protein results in increased export of Orotic Acid] (PMID 22981274)
- Benzoic Acid analog results in decreased phosphorylation of and results in decreased activity of STAT3 protein (PMID 26088127)
- Benzoic Acid inhibits the reaction [lipopolysaccharide, E coli O55-B5 results in increased secretion of TNF protein] (PMID 36416909)

Effects on cell and tissue processes:
- [Ammonium Chloride results in decreased benzoate transport] which results in decreased uptake of Benzoic Acid, in Caco-2 Cells (PMID 8140053)
- [Diethyl Pyrocarbonate results in decreased benzoate transport] which results in decreased uptake of Benzoic Acid, in Caco-2 Cells (PMID 8140053)
- [Dithiothreitol results in decreased benzoate transport] which results in decreased uptake of Benzoic Acid, in Caco-2 Cells (PMID 8140053)
- [Ethylmaleimide results in decreased benzoate transport] which results in decreased uptake of Benzoic Acid, in Caco-2 Cells (PMID 8140053)
- [Nigericin results in decreased benzoate transport] which results in decreased uptake of Benzoic Acid, in Caco-2 Cells (PMID 8140053)
- [Protons results in increased benzoate transport] which results in increased uptake of Benzoic Acid, in Caco-2 Cells (PMID 8140053)
- Benzoic Acid results in decreased cell population proliferation, in Epidermis (PMID 12781210)
- Benzoic Acid results in decreased glutathione peroxidase activity, in Erythrocytes (PMID 24745150)
- Quercetin inhibits the reaction [Benzoic Acid results in decreased glutathione peroxidase activity], in Erythrocytes (PMID 24745150)
- Benzoic Acid results in decreased glutathione transferase activity, in Erythrocytes (PMID 24745150)
- Quercetin inhibits the reaction [Benzoic Acid results in decreased glutathione transferase activity], in Erythrocytes (PMID 24745150)
- Benzoic Acid results in increased lipid catabolic process, in Erythrocytes (PMID 24745150)
- Quercetin inhibits the reaction [Benzoic Acid results in increased lipid catabolic process], in Erythrocytes (PMID 24745150)
- Benzoic Acid affects monocarboxylic acid transport, in Caco-2 Cells (PMID 28552774)
- Benzoic Acid analog results in increased phosphatidylserine exposure on apoptotic cell surface, in Neuroglia, Cell Line, Tumor (PMID 26088127)
- Benzoic Acid analog results in increased phosphatidylserine exposure on apoptotic cell surface, in Mammary Glands, Human, Cell Line, Tumor (PMID 26088127)
- Benzoic Acid analog inhibits the reaction [Adenosine Diphosphate results in increased platelet degranulation], in Blood Platelets (PMID 22273509)
- Benzoic Acid analog inhibits the reaction [[Adenosine Diphosphate results in increased platelet degranulation] which results in increased secretion of Adenosine Triphosphate], in Blood Platelets (PMID 22273509)
- Benzoic Acid analog inhibits the reaction [thrombin receptor-activating peptide SFLLRNPNDKY results in increased platelet degranulation], in Blood Platelets (PMID 22273509)
- Benzoic Acid analog results in decreased positive regulation of blood coagulation, in Blood (PMID 22273509)
- Benzoic Acid analog results in increased positive regulation of cell death, in Neuroglia, Cell Line, Tumor (PMID 26088127)
- Benzoic Acid analog results in increased positive regulation of cell death, in Mammary Glands, Human, Cell Line, Tumor (PMID 26088127)
- Benzoic Acid analog results in increased positive regulation of cell death, in Prostate, Cell Line, Tumor (PMID 26088127)
- Benzoic Acid analog results in increased positive regulation of cell death, in Pancreas, Cell Line, Tumor (PMID 26088127)
- Benzoic Acid analog results in increased positive regulation of cell death, in Ovary, Cell Line, Tumor (PMID 26088127)
- Benzoic Acid results in increased positive regulation of cell death, in THP-1 Cells (PMID 29540657)
- Benzoic Acid analog results in decreased positive regulation of cell migration, in Neuroglia, Cell Line, Tumor (PMID 26088127)
- Benzoic Acid analog results in decreased positive regulation of cell migration, in Mammary Glands, Human, Cell Line, Tumor (PMID 26088127)
- Benzoic Acid analog results in decreased positive regulation of cell migration, in Prostate, Cell Line, Tumor (PMID 26088127)
- Benzoic Acid analog results in decreased positive regulation of cell population proliferation, in Neuroglia, Cell Line, Tumor (PMID 26088127)
- Benzoic Acid analog results in decreased positive regulation of cell population proliferation, in Mammary Glands, Human, Cell Line, Tumor (PMID 26088127)
- Benzoic Acid results in decreased positive regulation of natural killer cell mediated cytotoxicity, in Killer Cells, Natural, Cells, Cultured (PMID 6694728)
- Benzoic Acid analog inhibits the reaction [Adenosine Diphosphate results in increased positive regulation of platelet aggregation], in Blood Platelets (PMID 22273509)
- Benzoic Acid analog inhibits the reaction [Epinephrine results in increased positive regulation of platelet aggregation], in Blood Platelets (PMID 22273509)
- Benzoic Acid analog inhibits the reaction [thrombin receptor-activating peptide SFLLRNPNDKY results in increased positive regulation of platelet aggregation], in Blood Platelets (PMID 22273509)
- [Propylene Glycol co-treated with quinoline co-treated with Benzoic Acid co-treated with ethyl carbonate] affects respiratory system process, in Lung (PMID 26459355)
- Benzoic Acid results in decreased superoxide dismutase activity, in Erythrocytes (PMID 24745150)
- Quercetin inhibits the reaction [Benzoic Acid results in decreased superoxide dismutase activity], in Erythrocytes (PMID 24745150)
- Benzoic Acid results in decreased transepithelial transport, in Caco-2 Cells (PMID 10751037)
- [Benzoic Acid results in decreased transepithelial transport] which results in decreased transport of Atorvastatin, in Caco-2 Cells (PMID 10751037)
- [Amiodarone co-treated with Benzoic Acid co-treated with cyproconazole co-treated with flusilazole co-treated with enilconazole co-treated with prochloraz co-treated with propiconazole co-treated with tebuconazole] affects triglyceride metabolic process, in Liver, Cell Line, Tumor (PMID 34273450)
- [[Amiodarone co-treated with Benzoic Acid co-treated with cyproconazole co-treated with flusilazole co-treated with enilconazole co-treated with prochloraz co-treated with propiconazole co-treated with tebuconazole] affects triglyceride metabolic process] which results in increased abundance of Triglycerides, in Liver, Cell Line, Tumor (PMID 34273450)
- Benzoic Acid affects triglyceride metabolic process, in Liver, Cell Line, Tumor (PMID 34273450)
- [Benzoic Acid affects triglyceride metabolic process] which results in increased abundance of Triglycerides, in Liver, Cell Line, Tumor (PMID 34273450)
- Benzoic Acid results in decreased xenobiotic transmembrane transport, in Caco-2 Cells (PMID 10751037)
- [Benzoic Acid results in decreased xenobiotic transmembrane transport] which results in decreased uptake of Atorvastatin, in Caco-2 Cells (PMID 10751037)
